Pathway: riboflavin biosynthesis
Organism: Aspergillus oryzae (strain ATCC 42149 / RIB 40) (Yellow koji mold)

Class: Cofactor biosynthesis

Sub-pathway: 5-amino-6-(D-ribitylamino)uracil from GTP
Step 2 of 4: Diaminohydroxyphosphoribosylamino-pyrimidine deaminase, gene rib2, UniProt Q2UFA9, EC 3.5.4.26
  2,5-diamino-6-hydroxy-4-(5-phosphoribosylamino)-pyrimidine + H2O + H(+) = 5-amino-6-(5-phospho-D-ribosylamino)uracil + NH4(+) [RHEA:21868] PMID:34258004
  Cofactors: Zn(2+)
  Location: Cytoplasm, cytosol
  Evidence for the pathway: experimental (PMID:34258004)
